Organism: Burkholderia pseudomallei (strain 1710b)

Sub-pathway: NH(3) and pyruvate from D-alanine
Step 1 of 1: D-amino acid dehydrogenase, gene dadA (BURPS1710b_2974), UniProt Q3JQ00, EC 1.4.99.-
  a D-alpha-amino acid + A + H2O = a 2-oxocarboxylate + AH2 + NH4(+) [RHEA:18125]
  Cofactors: FAD

Pathway: D-alanine degradation (amino-acid degradation) in Burkholderia pseudomallei (strain 1710b).
